Pathway figure: Model schematically represents the dual function of cHO-dependent phycobiliprotein during the acclimation of aquatic cyanobacteria to nitrogen fluctuations
Paper: Identification of a c-type heme oxygenase and its function during acclimation of cyanobacteria to nitrogen fluctuations. Zhaoxing Ran, et al. Commun Biol. 2023;6(NA):944. PMC10504260, F6

Caption: In the tetrapyrrole biosynthetic pathway, cHO catalyzes the reaction of c-type heme to biliverdin IXα (left side, see blue arrow), which is of great importance for the synthesis, assembly and function of phycobiliprotein during recovery from nitrogen chlorosis. The cHO-dependent phycobiliprotein is important for the cell growth via assembling into phycobilisome as light-harvesting function after the nitrate is added to chlorotic cells (left side) and decomposing into nitrogen source as nitrogen-storage function after the nitrate is removed from the culture medium (right side).
